Text mining of the figure suggests these Homo sapiens genes: PAEP, FLVCR1, PTPN5, TYR

Caption: Proposed nonnative pathway for muconic acid synthesis. The proposed nonnative pathway converts the 4-hydroxybenzoic acid (PHB) from the ubiquinone pathway to muconic acid. Abbreviations: PEP, phosphoenolpyruvate; E4P, erythrose-4-phosphate; DAHP, 3-deoxy-arabino-heptulosonate 7-phosphate; DHQ, 3-dehydroquinic acid; DHS, 3-dehydroshikimic acid; SA, shikimic acid; S3P, shikimate-3-phosphate; EPSP, 5-enolpyruvyl-shikimate 3-phosphate; PHE, phenylalanine; TYR, tyrosine; TRYP, tryptophan; PYR, pyruvate; PHB, 4-hydroxybenzoic acid; PCA, protocatechuic acid. The genes shown encode proteins as follows: aroF, DAHP synthase; aroB, DHQ synthase; aroD, DHQ dehydratase; aroE, shikimate dehydrogenase; aroL, shikimate kinase; aroA, 3-phosphoshikimate-1-carboxyvinyltransferase; aroC, chorismate synthase; trpE and trpD, anthranilate synthase components I and II, respectively; tyrA and pheA, TyrA and PheA subunits of chorismate mutase, respectively; pobA, 4-hydroxybenzoic acid hydrolyase; aroY, protocatechuic acid decarboxylase; catA, catechol 1,2-dioxygenase; ubiC, chorismate pyruvate-lyase; ubiA, 4-hydroxybenzoate octaprenyltransferase; and ubiD, 3-octaprenyl-4-hydroxybenzoate carboxy-lyase.
Paper: Metabolic Engineering of a Novel Muconic Acid Biosynthesis Pathway via 4-Hydroxybenzoic Acid in Escherichia coli. Sudeshna Sengupta, et al. Appl Environ Microbiol. 2015 Dec;81(23):8037-8043. PMC4651072, FIG 1
Pathway figure: Proposed nonnative pathway for muconic acid synthesis
